Glutamate is a Metabolic Axis Connecting Several Diseases
The Metabolic Interplay between Cancer and Other Diseases. Anne Le, et al. Trends Cancer. ;5(12):809-821. PMC6986368, F4

Glutamate metabolism is a common feature of cancers, neurological diseases, and hyperammonemic diseases. Glutamate can be produced from γ-aminobutyric acid (GABA, green semicircle) through coupled transamination of α-ketoglutarate (α-KG) via GABA transaminase. This reaction also produces succinate semialdehyde (green arrow). Succinate semialdehyde can then be converted to succinate by succinic semialdehyde dehydrogenase (SSADH), which can produce glutamate via the TCA cycle coupled with an α-KG-linked aminotransferase such as aspartate aminotransferase (AAT/GOT) or through glutamate dehydrogenase (GDH). Glutamate can also be produced through the hydrolysis of N-acetyl-aspartyl-glutamate (NAAG, yellow semicircle) catalyzed by glutamate carboxypeptidase II (GCPII) (brown arrow). NAAG can be produced from glutamate and NAA via N-acetylaspartylglutamate synthetases A and B. NAA can be produced from aspartate and acetyl-CoA through aspartate N-acetyltransferase. Glutamine (red full circle) also acts as an important source of glutamate via direct conversion through glutaminase (GLS), or through the glutaminase II pathway intermediates - α-ketoglutaramate (KGM) and α-KG - initially catalyzed by glutamine transaminases (such as GTK) (red arrows). N-methyl-D-aspartate receptor (NMDAR), shown in purple, is a receptor connected to cancer and neurological diseases. Metabolites are shown in black. Diseases are shown in blue. Enzymes are shown in red.
